Protein complexes predicted from mass spectrometry experiments, hu.MAP 3.0, confidence level 4 of 6 (1 is the highest)
Organism: Homo sapiens
Each line gives the genes, then the name.

CHST10, CFAP298, KLK5 -> Complex 09530.1
MATN2, P2RX6, CP, F2, HP, HPR, PLG, CFB, SERPINA1, SERPINA3, AGT, A2M, C3, C5, KNG1, APOA1, APOA2, APOC3, FGA, FGB, FGG, APCS, ORM1, AHSG, TTR, ALB, TF, HPX, C4BPA, HRG, A1BG, SERPING1, APOA4, P0C0L4, P0C0L5, SAA2, ORM2, ITIH2, ITIH1, GPX3, SAA4, ITIH4, MAPK6, UBE2U, CIRSR, GDPD1, PHF11 -> Complex 09531.1
HNRNPCL1, SRSF10, SRSF9, SPEN, PRMT1, CAAP1, BCLAF1, MKRN1, THRAP3 -> Complex 09532.1
HMGCL, ATPAF2, FMC1, SPG21 -> Complex 09533.1
PTGIR, SLC6A8, ANO5 -> Complex 09534.1
IFITM1, CD226, TMEM128 -> Complex 09535.1
HTRA2, CXCL1, TRAF2, TRAF1, BIRC3, BIRC2, IKBKE, TANK, DIABLO, TBK1 -> Complex 09536.1
FRAT2, SYNE2, RILPL2 -> Complex 09537.1
CDCA8, INCENP, AURKC -> Complex 09538.1
RBM6, RBM3, RBM12B, TAF15, DDX17, KLF13 -> Complex 09539.1
ZBTB25, ELP6, ZNF639 -> Complex 09540.1
CHRNB4, TIGD6, RNF215 -> Complex 09541.1
PLEKHG3, ABLIM1, MYL12B, PPP1R12A, SIPA1L1, MYO1B, SIPA1L3, SRGAP2, COBL, TPM3, TPM1, TMOD1, ITPRID2, CDC42, TPM4, DENND2B, NEXN, ARHGAP21, SPECC1L, ARHGAP11A, MPRIP, PHLDB2, ERC1, LMO7, SSH1, SIPA1, LRCH3, DOCK7, ARHGEF17, PPP1R9B, RACGAP1, NCKIPSD, RAI14, CGN, LIMA1, PPP1R9A, LIMCH1, LRRFIP2 -> Complex 09542.1
RNASE1, HNRNPA2B1, HNRNPH3, HNRNPA3, HNRNPA0, HNRNPD, HNRNPAB -> Complex 09543.1
SPIN4, SPIN3, YRDC, SPIN2B, SPINDOC, XPNPEP1, RPS6KB2, CGGBP1, SPIN1 -> Complex 09544.1
COXFA4, CPT1A, TBC1D9 -> Complex 09545.1
CKM, P12532, CKMT2, TMEM98 -> Complex 09546.1
SYNGR1, O60224, ANO6, DMRTB1 -> Complex 09547.1
COMTD1, INIP -> Complex 09548.1
ARHGEF10, EPHB2, ARHGEF10L -> Complex 09549.1
ARL1, SLC1A3, SLC38A10, HIGD1A -> Complex 09550.1
CBX4, CBX7, P35226, PCGF2, PHC1, CBX2, SFMBT2, PHC2, PHC3, SCMH1, CBX8, SCML1 -> Complex 09551.1
ZC3H11A, EIF4A3, CCDC9 -> Complex 09552.1
PEA15, KIAA1217, CPSF7 -> Complex 09553.1
ERLIN1, ERLIN2, DUSP3, RNF170 -> Complex 09554.1
DSTN, SYNPO, CORO1C -> Complex 09555.1
MATR3, HNRNPUL2, RALY -> Complex 09556.1
SZT2, TMCO4, KICS2, KPTN -> Complex 09557.1
CHL1, ANK1, RAPGEF5 -> Complex 09558.1
CPSF4, C1orf115, SMYD2 -> Complex 09559.1
DYNC1LI2, PCBP4, DYNLT1, DYNC1I2, DYNC1H1, DYNC2I2, C2CD2, DYNC1LI1 -> Complex 09560.1
ATXN7, TADA2A, TADA3, DR1, ATXN7L3, ATXN7L2, ZZZ3, KAT2A, KAT2B, SGF29, KAT14, MBIP, ATXN7L1, YEATS2, TAF6L -> Complex 09561.1
ATP6V0C, SLC14A1, ATP6AP1, VMA21, CYBRD1, KIAA2013, VMA12, CALHM5, ATP6V0D2, GPRC5A, VMA22, ATP6V0A4 -> Complex 09562.1
FNTA, PGGT1B, AMMECR1L, MACF1 -> Complex 09563.1
LZTS3, CCDC6 -> Complex 09564.1
ATP6V0E1, ATP6V0C, AQP5, SLC14A1, VMA21, VMA12, VMA22, ATP6V0A4, ATP6V0A2 -> Complex 09565.1
TP53I3, FAM149B1, TBC1D32 -> Complex 09566.1
NDUFS8, NDUFAB1, NDUFA1, NDUFS4, NDUFB5, NDUFB3, NDUFA2, NDUFS5, NDUFS7, NDUFS2, NDUFS6, NDUFB1, NDUFS3, NDUFB6, NDUFA3, NDUFB4, NDUFB8, NDUFB2, NDUFA7, NDUFC2, NDUFA10, NDUFB10, MT-ND1, MT-ND2, MT-ND3, MT-ND4, MT-ND5, SOD3, NDUFB7, NDUFV2, NDUFS1, NDUFV1, NDUFA8, NDUFV3, NDUFA6, NDUFA5, NDUFA9, TMEM126B, FAM185A, NDUFAF2, TRMT2B, DNAJC30, KLF6, ECSIT, NDUFAF3, NDUFB11, NDUFAF4, NDUFA13, NDUFA12, GPR34, NDUFAF1, NDUFB9 -> Complex 09567.1
GFPT2, H2BC17, GFPT1, SIRT6 -> Complex 09568.1
YLPM1, RBM6, ZNF638, RBM12B, PPHLN1, NCOA5, SLTM, SCAF8, KLF13 -> Complex 09569.1
